Organism: Homo sapiens
Source: DisGeNet, disease

Members (285):
ABT1, ACAD8, ACE, ACTC1, ADRB1, ADRB2, AFP, AGTR2, AHR, AKR1C3, ALB, ALDH1A3, ALDH7A1, ALDOB, ALOX5, ANXA5, APC, APEX1, APOA1, AREG, ARFGAP2, ARID1A, ARL6IP5, ATM, ATP6V0D2, AURKB, BAP1, BCL2L1, BDNF, BID, BIRC2, BIRC5, BLVRB, BMP2, BMP7, BNIP3, BOP1, CA1, CA2, CASP10, CASP8, CAV1, CCND1, CCT7, CD44, CDH1, CDH2, CDK4, CDKN1A, CDKN1B
CDKN2A, CDKN2D, CHEK2, CHFR, CKB, CLCN3, CLDN3, CLN3, CNPY2, COPS7A, CPSF1, CST1, CST7, CTNNA1, CTNNA2, CTSC, CTSL, CXCL8, CYP2A6, DCBLD2, DDB1, DES, DLC1, DNMT1, DNMT3B, DPAGT1, DPYD, EBI3, ECHS1, EEF1A1, EEF1A2, EGFR, ENO1, EPHX3, ERBB2, ERCC1, ERCC2, EXOSC5, F2R, FADS1, FAM168A, FAT4, FBP1, FCGBP, FGFR2, FGG, FHIT, FILIP1, FKBP2, FSD1
FST, FYN, GADD45A, GAST, GKN1, GLI3, GMPR2, GREM1, GSTP1, HBEGF, HIKESHI, HMOX1, HNRNPL, HOXA2, HRAS, HRH4, HSPA8, HSPB1, HSPD1, HTR1A, ICAM2, ID4, IDH3B, IGFBP3, IGFBP7, IL1B, IL1RN, IL32, IL6, IL6R, ING1, IRF1, IRS2, ITGA5, ITGA8, JUN, KISS1, KISS1R, KLF6, KLK10, KMT2A, KMT2C, KRAS, KRT20, KRT8, LGALS3, LRRC3B, M6PR, MAP3K6, MAPK1
MAPK3, MAPK8, MARK1, MBD3L2, MET, MIA, MLF1, MMP10, MMP7, MRPL13, MRPS11, MRPS18B, MSLN, MSX1, MT2A, MTHFR, MTSS1, MUC1, MUC6, MUTYH, MX1, MYC, NAXD, NBAS, NDUFA2, NDUFS1, NDUFV1, NOP56, NOS3, NPM1, NT5E, PA2G4, PAX6, PDHA1, PGAM1, PHB1, PIK3CA, PLAGL1, PLAU, PLCE1, PLIN2, PLPP1, POLR1H, POLR3K, PPARG, PPIA, PPIC, PPP2R1A, PRDX5, PREP
PRKAA1, PRKAB1, PRKCB, PRNP, PRPF19, PSCA, PTGS2, PTOV1, PTPA, PTPRF, PTPRG, PUS1, PYCARD, RAD23A, RANBP10, RARB, RARRES1, RBP1, RBP4, REG4, RGS2, RHOA, RNF43, RORA, RPL13, RPL15, RPL18, RPS15, RPS19, RPS21, RPS26, RPS6, RRP9, RUNX3, RXRB, SCRN1, SELENBP1, SERBP1, SERPINA1, SERPINB2, SERPINE1, SLC1A2, SMAD4, SNAI1, SNRPB, SNX5, SOD2, SPRR2A, SPZ1, SREBF2
STAT3, SUCLG1, SYMPK, TAF15, TBX3, TFAP2C, TGFA, THBD, TIMP3, TMEM63A, TNF, TNFRSF9, TNFSF9, TP53, TPM3, TRAP1, TUBA1C, TWIST1, TYMP, TYMS, UBXN1, ULBP2, UMPS, URM1, WDR46, WIF1, WWOX, XAF1, XRCC1, XRCC3, ZBTB20, ZNF160, ZNF177, ZNF559, ZNF593

Category: Hereditary Diffuse Gastric Cancer